Pathway: CTP biosynthesis via de novo pathway
Organism: Orientia tsutsugamushi (strain Boryong) (Rickettsia tsutsugamushi)

Class: Pyrimidine metabolism

Sub-pathway: UDP from UMP (UMPK route)
Step 1 of 1: Uridylate kinase, gene pyrH (OTBS_0696), UniProt A5CD80, EC 2.7.4.22
  UMP + ATP = UDP + ADP [RHEA:24400]
  Regulation: Inhibited by UTP.
  Location: Cytoplasm
  Function: Catalyzes the reversible phosphorylation of UMP to UDP.
  Evidence for the pathway: by sequence model
